Automatic matches of the figure's words to Homo sapiens gene names (unchecked): EGF, EGFR, MTOR, ZEB1, VTN, CTNNB1, CDH2, ZEB2, HIF1A, STAT3, CDH1

Caption: Role of Pontin/Reptin in the EMT pathway. Summary of the EMT pathway and the stages at which Pontin and Reptin potentially function to promote cell invasion and migration. (A) Pontin promotes F-actin polymerization and G-actin local concentration. (B) Reptin promotes EGFR signaling through regulating the mRNA and protein expression of meprin α. (C) Pontin and Reptin activate PI3K-AKT-mTOR intracellular signaling at multiple stages. (D) Pontin and Reptin interact with cell survival/proliferation transcription factors (shown in orange) to promote transcription of many genes involved in metastasis, which may include several master EMT transcription factors (shown in blue).
Paper: The Role of Pontin and Reptin in Cellular Physiology and Cancer Etiology. Yu-Qian Mao, et al. Front Mol Biosci. 2017;4:58. PMC5573869, F7
Pathway figure: Role of Pontin/Reptin in the EMT pathway
